Tubulin alpha
Signalling relations curated in SPIKE. Organism: Homo sapiens.

- Family with members: TUBA1A, TUBA1B, TUBA1C, TUBA3C, TUBA3D, TUBA3E, TUBA4A, TUBA4B, TUBA8, TUBAL3
- Member of: Microtubules (complex); MT (complex)
- Upstream: HDAC6 inhibits (-) Tubulin alpha by deacetylation, acting on TUBA4B [Matsuyama 2002, PMID 12486003] [Hubbert 2002, PMID 12024216] [Deribe 2009, PMID 20029029]
- Upstream: GZMB activates (+) Tubulin alpha by protein degradation, acting on TUBA4B [Goping 2006, PMID 16495481]